RECQL5: pathway-derived functional interactions
Reactome functional interaction network. Organism: Homo sapiens.

- RECQL5 is acted on by [expression control] BATF, CEBPB, CTCF, E2F6, EBF1, EP300, FOXA1, FOXA2, HEY1, HNF4A, HNF4G, IRF4, MAFK, MEF2A, MEF2C, NFKB1, PAX5, POU2F2, RAD21, RFX5, RXRA, SP1, SPI1, SRF, STAT3.